Organism: Rattus norvegicus
Source: PhosphoSitePlus regulatory sites

Modified sites with a known effect (5):
- S354 phosphorylation: RVAAPRCsARELDEK | domain IRK_C | function: activity, inhibited | PMID 18048350
- S379 phosphorylation: SELSHQNsLRKRNSM | function: activity, inhibited | PMID 18048350
- S385 phosphorylation: NSLRKRNsMRRNNSM | function: activity, induced; activity, inhibited | PMID 15087422; 18048350
- S391 phosphorylation: NSMRRNNsMRRSNSI | function: activity, inhibited | PMID 18048350
- S397 phosphorylation: NSMRRSNsIRRNNSS | function: activity, inhibited | PMID 18048350

Protein: Kcnj8 (potassium inwardly-rectifying channel, subfamily J, member 8)
Protein type: Channel, potassium; Membrane protein, integral; Membrane protein, multi-pass
UniProt: Q63664
